5-formyl-H4SPT (cpd24376) in ModelSEED biochemistry

formula C36H48N7O20P, charge -4, mass 933.0; SMILES C[C@@H]1Nc2nc(N)[nH]c(=O)c2N(C=O)[C@H]1[C@@H](C)Nc1ccc(C[C@H](O)[C@H](O)[C@H](O)CO[C@H]2O[C@H](COP(=O)([O-])O[C@@H](CCC(=O)[O-])C(=O)N[C@@H](CCC(=O)[O-])C(=O)[O-])[C@@H](O)[C@H]2O)cc1; InChIKey ZACHBVVMSPINJQ-XVKAKHOPSA-J

Synonyms: 5-formyl-tetrahydrosarcinapterin

MetaCyc CPD-22

Formed in:
- H2O + methenyl-tetrahydrosarcinapterin <=> H+ + 5-formyl-H4SPT (rxn20184, EC 3.5.4.-)
Consumed in:
- 5-formyl-H4SPT + Methanofurans <=> H+ + tetrahydrosarcinapterin + Formyl-methanofurans (rxn19735, EC 2.3.1.-)